Valinomycin
Bos taurus, Comparative Toxicogenomics Database, MeSH D014634

Effects on cell and tissue processes:
- Valinomycin affects regulation of membrane potential, in Pituitary Gland, Cells, Cultured (PMID 7636431)
